Organism: Rickettsia akari (strain Hartford)

Sub-pathway: phosphatidylethanolamine from CDP-diacylglycerol
Step 2 of 2: Phosphatidylserine decarboxylase proenzyme, gene psd (A1C_01765), UniProt A8GMN9, EC 4.1.1.65
  a 1,2-diacyl-sn-glycero-3-phospho-L-serine + H(+) = a 1,2-diacyl-sn-glycero-3-phosphoethanolamine + CO2 [RHEA:20828]
  Cofactors: pyruvate
  Location: Cell membrane; Peripheral membrane protein
  Evidence for the pathway: by sequence model

Pathway: phosphatidylethanolamine biosynthesis (phospholipid metabolism) in Rickettsia akari (strain Hartford).
